Relations of Homo sapiens PAQR8 in Comparative Toxicogenomics Database, through Pathway Commons
This database curates links between chemicals and genes. Its gene-to-gene pairs are inferred by rule, often only because both genes are linked to the same chemical, so the cited papers may not show a direct effect.

PAQR8 has its expression controlled by NOG [PMID 27188386].
PAQR8 is affected by 5-fluorouracil [PMID 17039268]; Delta(9)-tetrahydrocannabinol [PMID 29691375]; S-(1,2-dichlorovinyl)-L-cysteine [PMID 35811015]; Silver [PMID 26014281]; acrylamide [PMID 32763439]; aflatoxin B1 [PMID 27153756]; all-trans-retinoic acid [PMID 21934132, 23724009, 33167477]; aristolochic acid A [PMID 33212167]; arsenite(3-) [PMID 23974009]; benzo[a]pyrene [PMID 20064835, 21632981, 26238291, 27901495]; bisphenol A [PMID 25181051, 30903817]; clothianidin [PMID 29044138]; copper(II) chloride [PMID 17211630]; copper(II) sulfate [PMID 19549813]; cyclosporin A [PMID 20106945, 21632981, 25562108]; dorsomorphin [PMID 27188386]; fulvestrant [PMID 31601247]; gemcitabine [PMID 17039268]; methyl methanesulfonate [PMID 23649840]; methylarsonous acid [PMID 23487506]; nickel atom [PMID 23195993]; phenylmercury acetate [PMID 26272509, 27188386]; protein kinase inhibitor [PMID 28003376]; quercetin [PMID 21632981]; sodium arsenite [PMID 29301061].
PAQR8 is affected by temozolomide [PMID 31758290]; trichostatin A [PMID 24935251, 28542535]; tris(2-butoxyethyl) phosphate [PMID 29024780]; urethane [PMID 28818685]; valproic acid [PMID 23179753, 24935251, 25979313, 29154799]; zoledronic acid [PMID 24714768].